RNA capping (GO:0036260)
Organism: Schizosaccharomyces pombe
Type: Gene Ontology causal activity model
Gene products: ceg1, mcs6, pcm1, pct1

Activities in causal order:
1. RNA polymerase II CTD heptapeptide repeat S5 kinase activity, enabled by mcs6 [direct assay, experimental: PMID 19328067, PMID 20605454]
   occurs in: chromatin [PMID 20605454]
   part of: positive regulation of 7-methylguanosine mRNA capping [PMID 19328067]
   directly positively regulates (+) step 2 (PR:000044737 chromatin-protein adaptor activity) [direct assay, experimental: PMID 19328067, PMID 20605454]

2. chromatin-protein adaptor activity, enabled by PR:000044737 [experimental: PMID 11387325]
   occurs in: chromatin [PMID 20605454]
   part of: 7-methylguanosine mRNA capping [PMID 19328067]
   directly positively regulates (+) step 3 (pct1 mRNA 5'-triphosphate monophosphatase activity) [experimental: PMID 11387325]; step 4 (ceg1 mRNA guanylyltransferase activity) [experimental: PMID 11387325]

3. mRNA 5'-triphosphate monophosphatase activity, enabled by pct1 [direct assay: PMID 11139608]
   occurs in: nucleus [PMID 16823372]
   part of: 7-methylguanosine mRNA capping [PMID 12455993]
   provides input for step 4 (ceg1 mRNA guanylyltransferase activity) [direct assay: PMID 11139608]

4. mRNA guanylyltransferase activity, enabled by ceg1 [direct assay: PMID 7991582]
   occurs in: nucleus [PMID 16823372]
   part of: 7-methylguanosine mRNA capping [PMID 12455993]
   provides input for step 5 (pcm1 mRNA 5'-cap (guanine-N7-)-methyltransferase activity) [direct assay: PMID 7991582]

5. mRNA 5'-cap (guanine-N7-)-methyltransferase activity, enabled by pcm1 [genetic interaction: PMID 10347220]
   occurs in: nucleus [PMID 16428435]
   part of: 7-methylguanosine mRNA capping [PMID 10347220]